Organism: Homo sapiens

Regulation collected from pathway and interaction resources:
- KRTAP4-12 (Keratin-associated protein 4-12) acts on [this gene product] [HPRD, SPIKE, iTALK; PMID 16189514, 16713569]
- Signalling regulators without a cited paper, each acts on [this gene product]: NOTCH1 [Ramilowski2015]
- KLF4 (Krueppel-like factor 4) induces transcription of [this gene product] [ExTRI, NTNU.Curated; PMID 22306741]
- Binding partners, no direction known: ADAMTSL4 [HPRD, SPIKE; PMID 16189514]; PLSCR1 [HPRD, SPIKE; PMID 16189514, 16713569]

Intercellular roles and location: adhesion, cell adhesion, cell surface, cell surface ligand, intracellular, ligand, plasma membrane, plasma membrane transmembrane, receptor, transmembrane, transmembrane predicted
NetPath pathways: Notch

Target: DLK2
Identifier: Q6UY11
Protein name: Protein delta homolog 2